Kinetic measurements of one enzymatic reaction
Rattus norvegicus: nucleotidase (EC 3.1.3.31). Source: A new nucleotidase of rat liver with activity toward 3'-and 5'-nucleotides (PMID 4326159).
  - forward direction; tissue liver; activated by Mg2+; rate law Michaelis-Menten; pH 6.1, 37 °C; concentration(Deoxythymidine 3',5'-diphosphate) 0 to 0.002 M, concentration(Mg2+) 0.02 M, concentration(unknown compound) 0.0004 mg/ml, Vmax 0.0003333 mol s^-1 g^-1, Km(Deoxythymidine 3',5'-diphosphate) 0.00036 M

Reaction: H2O + Deoxythymidine 3',5'-diphosphate <-> Phosphate + dTMP (SABIO-RK)